Pathway figure: Pathway mechanism of the cell cycle
Paper: An in vitro and in silico evaluation of the antibacterial activity of the bioactive compounds in Majapahit (Crescentia cujete L.) fruit. Sri Rahmaningsih, et al. Vet World. 2019 Dec;12(12):1959-1965. PMC6989314, F4
Candidate Homo sapiens genes, from OCR of the figure and alias matching: SMC3, SKP2, BUB1, BUB3, PCNA, CDK2, CDK7, MYT1

Caption: Pathway mechanism of the cell cycle. The target compound of quercetin is cyclin-dependent kinase 6 inhibitor.
